A KEGG ortholog group

## Functional classification
- KEGG Orthology (KO) > Brite Hierarchies > Protein families: metabolism > Glycosyltransferases
- Glycosyltransferases > Polysaccharide > Structural polysaccharide

Name of this ortholog: putative beta-1,4-xylosyltransferase IRX10
KEGG ortholog K20870
Symbol: IRX10
EC: 2.4.2.-

## Genes in model organisms
- Arabidopsis thaliana (thale cress): GUT2, GUT1
- Oryza sativa japonica (Japanese rice): OsGT47D, OsJ_04617, OsJ_04618, OsJ_14642, GUT1, 9269523

## Cross-references
- GO: 0042285
- CAZy: GT47

## References
- Brown DM et al. Characterization of IRX10 and IRX10-like reveals an essential role in glucuronoxylan biosynthesis in Arabidopsis. Plant J 57:732-46 (2009) PMID:18980662
